Class: enzyme

Ligands:
- compound 2c [PMID: 24900538] (inhibitor, inhibition; pIC50 8.2; human; PMID 24900538)
- staurosporine (inhibitor, inhibition; pIC50 10.0; human; PMID 19397322)

Target: phosphorylase kinase catalytic subunit gamma 2
Family: Phosphorylase kinase (PHK) family
Genes: human PHKG2; mouse Phkg2; rat Phkg2